Targeting ubiquitin specific proteases (USPs) in cancer immunotherapy: from basic research to preclinical application
Targeting ubiquitin specific proteases (USPs) in cancer immunotherapy: from basic research to preclinical application. Hongli Gao, et al. J Exp Clin Cancer Res. 2023;42:225. PMC10472646, F1

The effect by targeting inhibition of USP7 on anti-tumor immune response: A Inhibit tumor growth and invasion, and decrease immunosuppressive activity of Treg cells by suppressing the formation of Tip60-mediated Foxp3 dimers that bind to CTLA4 and IL-10 genes, while simultaneously upregulating the expression of IL-2, IFN-γ and TNF‐α genes. B Promote M2 macrophages to polarize to M1 macrophages, increase tumor infiltration of IFN-γ + CD8 + T cells, also upregulate PD-L1 expression. C Inhibit PD-L1 expression and promote p53-dependent apoptosis in tumor cells via p53/MDM2 pathway. D Identify CCDC6 and DNMT1 degradation to enhance the effect of combination PARP-inhibitor and DNA damage inducer RRx-001. E Overcome chemoresistance by combing USP7 inhibitor and cytarabine through downregulating CHK1 protein expression in leukemic, also by combing USP7 inhibitor with anthracycline and taxane through downregulating ABCB1 resistant protein expression in triple negative breast cancer

Text mining of the figure suggests these Homo sapiens genes: CTLA4, CCDC6, FOXP3, AN, USP7, DNMT1, ABCB1
